# AT2G19060, SGNH hydrolase-type esterase family protein (Arabidopsis thaliana)

Lipid-related gene in the LIPID MAPS Proteome Database (LMP010283). Gene ID 816423. UniProt O64469.

Synonyms: T20K24.7; T20K24_7
Alternate names: SGNH hydrolase-type esterase family protein
EC Number: 3.1.1.-
Similarity: Belongs to the 'GDSL' lipolytic enzyme family. {ECO:0000305}.
Subcellular Location: Secreted {ECO:0000305}.
BioCyc pathways: triacylglycerol degradation
GO function: hydrolase activity, acting on ester bonds (IEA)
GO process: lipid catabolic process (IEA)
GO component: extracellular region (IEA)
Domains: Lipase, GDSL